# EFNA4
Organism: Homo sapiens
Identifier: P52798
Protein name: Ephrin-A4

Regulation collected from pathway and interaction resources:
EPHA4 (Ephrin type-A receptor 4) acts on EFNA4 [CellCall, DIP, HINT, HPRD, PhosphoPoint, Ramilowski2015; PMID 19836338, 33961781, 10366629]
EPHA2 (Ephrin type-A receptor 2) acts on EFNA4 [CellCall, HPRD, PhosphoPoint, Ramilowski2015; PMID 10607706, 8755474]
EPHA5 (Ephrin type-A receptor 5) acts on EFNA4 [CellCall, HPRD, PhosphoPoint; PMID 10607706, 8755474]
EPHA6 (Ephrin type-A receptor 6) acts on EFNA4 [CellCall, HPRD, PhosphoPoint; PMID 10607706]
EPHA7 (Ephrin type-A receptor 7) acts on EFNA4 [CellCall, HPRD, PhosphoPoint, Ramilowski2015; PMID 8755474]
EPHA8 (Ephrin type-A receptor 8) acts on EFNA4 [CellCall, HPRD, PhosphoPoint, Ramilowski2015; PMID 10515610]
MAP2K4 (Dual specificity mitogen-activated protein kinase kinase 4) acts on EFNA4 [HPRD, PhosphoPoint; PMID 8755474]
FOXP3 (Forkhead box protein P3) regulates transcription of EFNA4 [HTRIdb; PMID 20554955]
Small molecules without a cited paper, each acts on EFNA4: 16722836 [CancerDrugsDB]

Intercellular roles and location: adhesion, cell adhesion, cell surface, cell surface ligand, ligand, plasma membrane, plasma membrane peripheral, plasma membrane transmembrane, secreted, transmembrane, transmembrane predicted
SignaLink pathways: Receptor tyrosine kinase